PIP3 (Phosphatidylinositol-3,4,5-trisphosphate)
Signalling relations curated in SPIKE. Organism: Homo sapiens.

Upstream: hVps34 Complex II activates (+) PIP3 by phosphorylation. PI3K phosphorylates PtdIns [Itakura 2009, PMID 19223761] [Itakura 2008, PMID 18843052]
Upstream: hVps34 Complex I activates (+) PIP3 by phosphorylation. PI3 kinase- phosphorylates PtdIns [Zeng 2006, PMID 16390869] [Zhong 2009, PMID 19270693] [Matsunaga 2009, PMID 19270696]
Upstream: PI(4,5)P2 activates (+) PIP3 [Traynor-Kaplan 1989, PMID 2549071] [Stephens 1991, PMID 1851250]
Upstream: WDFY3 activates (+) PIP3 by physical interaction [Filimonenko 2010, PMID 20417604]
Upstream: MTMR3 inhibits (-) PIP3 by dephosphorylation [Taguchi-Atarashi 2010, PMID 20059746]
Upstream: MTMR14 inhibits (-) PIP3 by dephosphorylation [Vergne 2009, PMID 19590496]
Upstream: hVPs34 Complex III activates (+) PIP3 by phosphorylation. PI3K phosphorylates PtdIns [Matsunaga 2009, PMID 19270696] [Zhong 2009, PMID 19270693]
Upstream: PIK3CA activates (+) PIP3 [Kraus 2004, PMID 15313914]
Upstream: Class II PI3Ks activates (+) PIP3 [Domin 2000, PMID 10766823]
Downstream: PIP3 activates (+) RAC1 by indirect [Innocenti 2003, PMID 12515821]
Downstream: PIP3 activates (+) PDPK1 [Dent 2003, PMID 12947395]
Downstream: PIP3 activates (+) the regulation of RAC1 by Eps8-Abi1-Sos1 by mrna stability, acting on SOS1 [Innocenti 2003, PMID 12515821]